PAK3: pathway-derived functional interactions
Reactome functional interaction network. Organism: Homo sapiens.

- PAK3 acts on [activation] MAPK11, MAPK14.
- PAK3 acts on [catalysis, same complex, shared input] VAV1, VAV2, VAV3.
- PAK3 acts on [catalysis] CDH5, CTNNA1, CTNND1, CTTN, HRAS, JUP, KRAS, LIMK1, MAPK4, MAPK6, MYL12A, NRAS, RAF1.
- PAK3 acts on and is acted on by [activation, catalysis, same complex, shared input] RAC1.
- PAK3 acts on and is acted on by [activation, same complex, shared input] CDC42.
- PAK3 acts on and is acted on by [catalysis, shared input] PAK1, PAK2.
- PAK3 is functionally linked, without direction, to [same complex, same reaction] CHRM1, CHRNA1.
- PAK3 is functionally linked, without direction, to [same complex, shared input] ARHGEF7, EFNB1, EFNB2, EFNB3, EPHB1, EPHB2, EPHB3, EPHB4, EPHB6, FES, FYN, GIT1, GRAP2, LAMA3, LAMA5, LAMC1, LAMC2, LAT, LCP2, NCK1, NCK2, NRP1, PLXNA1, PLXNA2, PLXNA3, PLXNA4, RAPSN, RHOJ, SEMA3A, SRC.
- PAK3 is functionally linked, without direction, to [same complex] AGRN, ARHGEF6, DAG1, DMD, ITGB1, JAK2, MUSK.